Organism: Saccharomyces cerevisiae S288C
Source: YMDB

Proteins:
Hexokinase-2 (HXK2, YGL253W, P04807); Hexokinase-1 (HXK1, YFR053C, P04806); Mannose-6-phosphate isomerase (PMI40, YER003C, P29952); Phosphomannomutase (SEC53, YFL045C, P07283)

Metabolites:
Adenosine triphosphate; Guanosine diphosphate mannose; Mannose 6-phosphate; Guanosine diphosphate; D-Mannose 1-phosphate; alpha-D-mannose 1-phosphate; Alpha-D-Mannose; hydron; D-Mannose; phosphate; ADP; D-mannose 6-phosphate; Beta-D-Fructose 6-phosphate

Reactions of these enzymes among the pathway's metabolites:
1. D-Mannose + Adenosine triphosphate => hydron + ADP + Mannose 6-phosphate; enzyme: Hexokinase-2 (HXK2), Hexokinase-1 (HXK1)
2. Mannose 6-phosphate => D-Mannose 1-phosphate; enzyme: Phosphomannomutase (SEC53)
3. D-Mannose 1-phosphate <=> D-mannose 6-phosphate; enzyme: Phosphomannomutase (SEC53)
4. Adenosine triphosphate + D-Mannose => D-mannose 6-phosphate + hydron + ADP; enzyme: Hexokinase-2 (HXK2), Hexokinase-1 (HXK1)
5. D-Mannose + Adenosine triphosphate => Hydrogen Ion + Adenosine diphosphate + Mannose 6-phosphate; enzyme: Hexokinase-2 (HXK2), Hexokinase-1 (HXK1)

Pathway: Mannose Metabolism (PW002391)